Automatic matches of the figure's words to Homo sapiens gene names (unchecked): TP53, TP63, TP73, JAK1, JAK2, JAK3, TYK2, SOAT1, STAT1, STAT2, STAT3, STAT4, STAT6, STAT5A, STAT5B, CXCL8, IL6, IFNA1, IFNB1, NFKB1, PTF1A, BCL2, MYC, RHO, RHOD, RHOA, RHOB, RHOC, MTG1, ROCK1, ROCK2

Caption: Mechanisms of Δ133p53-induced tumor development via several signaling pathways, including NF-κB, JAK-STAT, RhoA-ROCK, and IFN. In cancer cells, Δ133p53 expression induces the expression of NF-κB target genes, including IL-6, a key factor for activating phosphorylation of STAT. In addition, type I and II IFNs IFN-α, IFN-β, and IFN-γ can also activate the JAK-STAT signaling. STAT can stimulate the transcription of its target genes including Bcl-xL, Bcl-2, and c-Myc. STAT can also activate NF-κB. The activated NF-κB can also induce the transcription of various target genes, such as IL-6, IL-8, Bcl-xL, Bcl-2, and c-Myc. The RhoA-ROCK signaling pathway can interact with the JAK-STAT signaling pathway, resulting in increased phosphorylation of STAT. These pathways regulate genes involved in several processes, such as pro-inflammation, anti-apoptosis, and cell cycle progression, all of which aid in tumor development.
Paper: p53 Isoforms as Cancer Biomarkers and Therapeutic Targets. Liuqun Zhao, et al. Cancers (Basel). 2022 Jul;14(13):3145. PMC9264937, F4
Pathway figure: p53 Isoforms as Cancer Biomarkers and Therapeutic Targets
